LPS lipid A biosynthesis in Thioalkalivibrio sulfidiphilus (strain HL-EbGR7)

Class: Bacterial outer membrane biogenesis

Member: Bifunctional protein GlmU, gene glmU (Tgr7_3303), UniProt B8GRB6, EC 2.7.7.23, 2.3.1.157
  alpha-D-glucosamine 1-phosphate + acetyl-CoA = N-acetyl-alpha-D-glucosamine 1-phosphate + CoA + H(+) [RHEA:13725]
  N-acetyl-alpha-D-glucosamine 1-phosphate + UTP + H(+) = UDP-N-acetyl-alpha-D-glucosamine + diphosphate [RHEA:13509]
  Cofactors: Mg(2+)
  Location: Cytoplasm
  Evidence for the pathway: by sequence model
